Caption: Pathway of branched chain amino acid catabolism. BCAA are catabolized to acetyl-CoA and/or succinate-CoA and subsequently enter the TCA cycle. The main steps of the catabolic reactions (transamination by BCAT and decarboxylation by BCKD) are shown. With the help of BCAT, BCAA are catabolized into branched-chain α-ketoacids which are subsequently decarboxylated by BCKD. Finally, all the BCAA metabolites are catabolized by a series of enzyme reactions to final products and enter the TCA cycle
Paper: Novel metabolic and physiological functions of branched chain amino acids: a review. Shihai Zhang, et al. J Anim Sci Biotechnol. 2017;8:10. PMC5260006, F1
Pathway figure: Pathway of branched chain amino acid catabolism
